hexadecanal (Homo sapiens): relations recorded in Recon X
Pathway Commons derived these pairs by rule from the database's reactions. Any PMIDs belong to those reactions, and may not test the pair.

hexadecanal is produced from Hexadecenal; sphinganine 1-phosphate(1-) [PMID 11018465, 14570870, 18558101, 30090628, 30635364].
hexadecanal is used to produce sphinganine 1-phosphate(1-) [PMID 2061324, 5432798, 11018465].
hexadecanal reacts with O-phosphonatoethanaminium(1-) [PMID 2061324, 5432798, 11018465].